epithelial membrane protein 1
KEGG ortholog K26255
Symbol: EMP1

Pathways
- Focal adhesion (map04510)

Genes in model organisms
- Homo sapiens (human): EMP1
- Mus musculus (house mouse): Emp1
- Rattus norvegicus (rat): Emp1
- Danio rerio (zebrafish): emp1a, emp1b

References
- Chen Y et al. cDNA cloning, genomic structure, and chromosome mapping of the human epithelial membrane protein CL-20 gene (EMP1), a member of the PMP22 family. Genomics 41:40-8 (1997) PMID:9126480
